Fructose and mannose metabolism|amino sugar and nucleotide sugar metabolism|fructose and mannose metabolism in Clostridium acetobutylicum ATCC 824
Subsystem of OptFlux repository model iCAC490, a genome-scale metabolic model of Clostridium acetobutylicum ATCC 824. It holds 2 reactions and 2 genes.

- D-Mannose + Protein N(pi)-phospho-L-histidine ⇌ D-Mannose 6-phosphate + Protein histidine in the cytoplasm. Protein-N(pai)-phosphohistidine:sugar N(pai)-phosphotransferase (EC 2.7.1.69), encoded by CAC1458|CAP0066|CAP0067|CAP0068.
- NADP+ + GDP-L-fucose ⇌ NADPH + H+ + GDP-4-dehydro-6-deoxy-D-mannose in the cytoplasm. GDP-L-fucose:NADP+ 4-oxidoreductase (3,5-epimerizing) (EC 1.1.1.271), encoded by CAC2179.

Genes: CAC1458|CAP0066|CAP0067|CAP0068, CAC2179